EC 4.2.99.12: carboxymethyloxysuccinate lyase (BRENDA)
Reaction: carboxymethyloxysuccinate = fumarate + glycolate
Class: Lyases > Carbon-oxygen lyases > Other carbon-oxygen lyases
Synonyms: carbon-oxygen lyase, lyase, carboxymethyloxysuccinate

Peterson, D.; Llaneza, J. Identification of a carbon-oxygen lyase activity cleaving the ether linkage in carboxymethyloxysuccinic acid (1971), Arch. Biochem. Biophys., 162, 135-146.
Organisms: Zoogloea sp.
Substrates and products: carboxymethyloxysuccinate -> fumarate + glycolate
pH optimum: 7 (crude enzyme extract)
Temperature optimum: 35 °C (crude enzyme extract)